Ortholog: heat shock protein beta-2
KEGG ortholog K09543
Symbol: HSPB2

## Pathways
* Proteoglycans in cancer (map05205)

## Functional classification
* KEGG Orthology (KO) > Brite Hierarchies > Protein families: genetic information processing > Chaperones and folding catalysts
* Chaperones and folding catalysts > Heat shock proteins > HSP20

## Genes in model organisms
* Homo sapiens (human): HSPB2
* Mus musculus (house mouse): Hspb2
* Rattus norvegicus (rat): Hspb2
* Danio rerio (zebrafish): hspb2

## References
* Suzuki A et al. MKBP, a novel member of the small heat shock protein family, binds and activates the myotonic dystrophy protein kinase. J Cell Biol 140:1113-24 (1998) PMID:9490724
